Regulon: GenR regulon
Organism: Corynebacterium efficiens YS-314
Source: RegPrecise 3
Regulator type: Transcription factor
Regulation mode: activator (repressor)
Size: 6 genes in 3 operons
Method: comparative genomics reconstruction; positions are relative to the first gene's start codon
Biological process: 3-hydroxybenzoate degradation
Effector: Gentisate; 3-hydroxybenzoate
Regulator family: IclR
Regulator locus tag: CE2861
Regulog: GenR - Corynebacteriaceae

Regulated operons:
Operon genR
  Site: GATTCCTCTATGTGGAAAG at -11 (score 5.6)
  genR (CE2861): 3-hydroxybenzoate degradation transcriptional regulator, IclR family
Operon genK-genH
  Site: CTTTCCACATAGAGGAATC at -57 (score 5.8)
  genK (CE2862): Gentisate transporter, MFS family
  genH (CE2863): 3-hydroxybenzoate 6-hydroxylase
Operon genD-genF-genM
  Site: ATTTCCGCATAGCGGAAAC at -102 (score 5.7)
  genD (CE2860): Gentisate 1,2-dioxygenase (EC 1.13.11.4)
  genF (CE2859): Fumarylpyruvate hydrolase
  genM (CE2858): Maleylpyruvate isomerase, mycothiol-dependent (EC 5.2.1.4)
